RHEA:78911: a very-long-chain (3S)-hydroxyacyl-CoA = a very-long-chain (2E)-enoyl-CoA + H2O

Left side:
- a very-long-chain (3S)-hydroxyacyl-CoA [very long-chain (S)-3-hydroxyacyl-CoA(4−)]: CHEBI:229600; formula C24H35N7O18P3SR, charge -4; SMILES *[C@H](O)CC(=O)SCCNC(=O)CCNC(=O)[C@H](O)C(C)(C)COP(=O)([O-])OP(=O)([O-])OC[C@H]1O[C@@H](n2cnc3c(N)ncnc32)[C@H](O)[C@@H]1OP(=O)([O-])[O-]
Right side:
- a very-long-chain (2E)-enoyl-CoA [very long-chain 2,3-trans-enoyl CoA(4−)]: CHEBI:83728; formula C24H33N7O17P3SR, charge -4; SMILES */C=C/C(=O)SCCNC(=O)CCNC(=O)[C@H](O)C(C)(C)COP(=O)([O-])OP(=O)([O-])OC[C@H]1O[C@@H](n2cnc3c(N)ncnc32)[C@H](O)[C@@H]1OP(=O)([O-])[O-]
- H2O [water]: CHEBI:15377; formula H2O, charge 0; SMILES O
Reaction SMILES (left to right): *[C@H](O)CC(=O)SCCNC(=O)CCNC(=O)[C@H](O)C(C)(C)COP(=O)([O-])OP(=O)([O-])OC[C@H]1O[C@@H](N2C=NC3=C2N=CN=C3N)[C@H](O)[C@@H]1OP(=O)([O-])[O-]>>*/C=C/C(=O)SCCNC(=O)CCNC(=O)[C@H](O)C(C)(C)COP(=O)([O-])OP(=O)([O-])OC[C@H]1O[C@@H](N2C=NC3=C2N=CN=C3N)[C@H](O)[C@@H]1OP(=O)([O-])[O-].[H]O[H]
Status: approved, chemically balanced.
Gene Ontology function: GO:0018812 3-hydroxyacyl-CoA dehydratase activity
Comment: Parent reaction
Specific form of: a (3S)-3-hydroxyacyl-CoA = a (2E)-enoyl-CoA + H2O (RHEA:16105)
General form of 1 reaction(s):
- (3S)-hydroxytetracosanoyl-CoA = (2E)-tetracosenoyl-CoA + H2O (RHEA:78559)
